One subsystem of Bordbar2011_TissueSpecific-Hepatocyte_MetabolicNetwork (BioModels MODEL1111070001), a genome-scale metabolic model of Homo sapiens: 17 reactions and 15 genes.

1. aldo-keto reductase family 1, member D1 (delta 4-3-ketosteroid-5-beta-reductase), EC 1.3.99.6
   H+ + NADPH + 7alpha,12alpha-Dihydroxycholest-4-en-3-one -> NADP+ + 7alpha,12alpha-Dihydroxy-5beta-cholestan-3-one  (cytoplasm)
   Genes: NM_005989.2

2. aldo-keto reductase family 1, member C4 (chlordecone reductase; 3-alpha hydroxysteroid dehydrogenase, type I; dihydrodiol dehydrogenase 4), EC 1.1.1.50
   H+ + NADH + 7alpha,12alpha-Dihydroxy-5beta-cholestan-3-one -> NAD+ + 3alpha,7alpha,12alpha-Trihydroxy-5beta-cholestane  (cytoplasm)
   Genes: NM_001818.2

3. bile acid Coenzyme A: amino acid N-acyltransferase
   Choloyl-CoA + Glycine -> CoA + glycocholate + H+  (cytoplasm)
   Genes: NM_001701.2

4. bile acid Coenzyme A: amino acid N-acyltransferase
   Choloyl-CoA + Taurine -> CoA + taurocholic acid  (cytoplasm)
   Genes: NM_001701.2

5. 5-beta-cholestane-3-alpha,7-alpha,12-alpha-triol 27-hydroxylase, EC 1.14.13.15
   H+ + NADPH + O2 + 3alpha,7alpha,12alpha-Trihydroxy-5beta-cholestane -> H2O + NADP+ + 3alpha,7alpha,12alpha,26-Tetrahydroxy-5beta-cholestane  (mitochondrion)
   Genes: NM_000784.2

6. 5-beta-cholestane-3-alpha,7-alpha,12-alpha-triol 27-hydroxylase
   NAD+ + 3alpha,7alpha,12alpha,26-Tetrahydroxy-5beta-cholestane -> H+ + NADH + 3alpha,7alpha,12alpha-Trihydroxy-5beta-cholestan-26-al  (mitochondrion)

7. 5-beta-cholestane-3-alpha,7-alpha,12-alpha-triol 27-hydroxylase, EC 1.14.13.15
   NADH + O2 + 3alpha,7alpha,12alpha-Trihydroxy-5beta-cholestan-26-al -> H2O + NAD+ + 3alpha,7alpha,12alpha-Trihydroxy-5beta-cholestanoate  (mitochondrion)

8. cytochrome P450, family 7, subfamily A, polypeptide 1
   Cholesterol + H+ + NADPH + O2 -> H2O + NADP+ + 7 alpha-Hydroxycholesterol  (endoplasmic_reticulum)
   Genes: NM_000780.2

9. hydroxy-delta-5-steroid dehydrogenase, 3 beta- and steroid delta-isomerase 7
   NAD+ + 7 alpha-Hydroxycholesterol -> H+ + NADH + 7alpha-Hydroxycholest-4-en-3-one  (endoplasmic_reticulum)
   Genes: NM_025193.2

10. sterol 12-alpha-hydroxylase
   H+ + NADPH + O2 + 7alpha-Hydroxycholest-4-en-3-one -> H2O + NADP+ + 7alpha,12alpha-Dihydroxycholest-4-en-3-one  (endoplasmic_reticulum)
   Genes: NM_004391.1

11. sterol 12-alpha-hydroxylase (nadh)
   H+ + NADH + O2 + 7alpha-Hydroxycholest-4-en-3-one -> H2O + NAD+ + 7alpha,12alpha-Dihydroxycholest-4-en-3-one  (endoplasmic_reticulum)
   Genes: NM_004391.1

12. hydroxy-delta-5-steroid dehydrogenase, 3 beta- and steroid delta-isomerase 7
   NADP+ + 7 alpha-Hydroxycholesterol -> H+ + NADPH + 7alpha-Hydroxycholest-4-en-3-one  (endoplasmic_reticulum)
   Genes: NM_025193.2

13. Very-long-chain-fatty-acid-CoA ligase, EC 6.2.1.7
   ATP + CoA + 3alpha,7alpha,12alpha-Trihydroxy-5beta-cholestanoate -> AMP + 3alpha,7alpha,12alpha-Trihydroxy-5beta-cholestanoyl-CoA + Diphosphate  (peroxisome)
   Genes: NM_003645.2

14. alpha-methylacyl-CoA racemase
   3alpha,7alpha,12alpha-Trihydroxy-5beta-cholestanoyl-CoA -> 3alpha,7alpha,12alpha-Trihydroxy-5beta-cholestanoyl-CoA(S)  (peroxisome)
   Genes: NM_203382.1 or NM_014324.4

15. acyl-Coenzyme A oxidase 2, branched chain
   3alpha,7alpha,12alpha-Trihydroxy-5beta-cholestanoyl-CoA(S) + FADH2 + O2 -> 3alpha,7alpha,12alpha-Trihydroxy-5beta-cholest-24-enoyl-CoA + FAD + 2 H2O  (peroxisome)
   Genes: NM_001101667.1 or NM_003500.2 or NM_003501.1

16. hydroxysteroid (17-beta) dehydrogenase 4
   3alpha,7alpha,12alpha-Trihydroxy-5beta-cholest-24-enoyl-CoA + H+ + NADPH + O2 -> 3alpha,7alpha,12alpha-Trihydroxy-5beta-24-oxocholestanoyl-CoA + H2O + NADP+  (peroxisome)
   Genes: NM_000414.1

17. peroxisomal thiolase 2
   3alpha,7alpha,12alpha-Trihydroxy-5beta-24-oxocholestanoyl-CoA + CoA -> Choloyl-CoA + Propanoyl-CoA (C3:0CoA)  (peroxisome)
   Genes: NM_001007098.1

Subsystem: Bile Acid Biosynthesis